Ligand: Palmitaldehyde
Organism: Homo sapiens

Receptors in cell-cell communication lists:
RHO (Rhodopsin): listed by MetaLinksDB; metabolite binding; score 800; metabolite inhibition